Reaction: UDP + H(+) + a 1,2-diacyl-3-O-(beta-D-galactopyranosyl)-sn-glycerol = UDP-alpha-D-galactose + a 1,2-diacyl-sn-glycerol
Mass and charge balanced.
Compounds:
- UDP (MNXM1102128; chebi:58223), C9H11N2O12P2, charge -3, SMILES O=C1C=CN([C@@H]2O[C@H](COP(=O)([O-])OP(=O)([O-])[O-])[C@@H](O)[C@H]2O)C(=O)N1
- H(+) (MNXM1; mnx:PROTON), H, charge 1, SMILES [H+]
- a 1,2-diacyl-3-O-(beta-D-galactopyranosyl)-sn-glycerol (MNXM741361; metacycM:D-Galactosyl-12-diacyl-glycerols), C11H16O10*2, charge 0, SMILES [*]C(=O)OC[C@H](CO[C@@H]1O[C@H](CO)[C@H](O)[C@H](O)[C@H]1O)OC([*])=O
- UDP-alpha-D-galactose (MNXM1104754; chebi:66914), C15H22N2O17P2, charge -2, SMILES O=C1C=CN([C@@H]2O[C@H](COP(=O)([O-])OP(=O)([O-])O[C@H]3O[C@H](CO)[C@H](O)[C@H](O)[C@H]3O)[C@@H](O)[C@H]2O)C(=O)N1
- a 1,2-diacyl-sn-glycerol (MNXM738562; metacycM:DIACYLGLYCEROL), C5H6O5*2, charge 0, SMILES [*]C(=O)OC[C@H](CO)OC([*])=O

The same reaction in each source database:
- MetaCyc: UDP-alpha-D-galactose + a 1,2-diacyl-sn-glycerol => a 1,2-diacyl-3-O-(beta-D-galactopyranosyl)-sn-glycerol + UDP + H+

Names: monogalactosyldiacylglycerol synthase
EC numbers: 2.4.1.46 (monogalactosyldiacylglycerol synthase)
Source identifiers: MetaCyc 2.4.1.46-RXN
MetaNetX MNXR147756
